nitrate reductase (NADH)
Rhea reaction RHEA:17913

Enzyme classification: EC 1.7.1.1, nitrate reductase (NADH); EC 1.7.1.2, nitrate reductase [NAD(P)H]
Equation: nitrite + NAD(+) + H2O = nitrate + NADH + H(+)
Left side:
- nitrite: CHEBI:16301; formula NO2, charge -1; SMILES O=N[O-]
- NAD(+) [NAD(1−)]: CHEBI:57540; formula C21H26N7O14P2, charge -1; SMILES NC(=O)c1ccc[n+]([C@@H]2O[C@H](COP(=O)([O-])OP(=O)([O-])OC[C@H]3O[C@@H](n4cnc5c(N)ncnc54)[C@H](O)[C@@H]3O)[C@@H](O)[C@H]2O)c1
- H2O [water]: CHEBI:15377; formula H2O, charge 0; SMILES O
Right side:
- nitrate: CHEBI:17632; formula NO3, charge -1; SMILES O=[N+]([O-])[O-]
- NADH [NADH(2−)]: CHEBI:57945; formula C21H27N7O14P2, charge -2; SMILES NC(=O)C1=CN([C@@H]2O[C@H](COP(=O)([O-])OP(=O)([O-])OC[C@H]3O[C@@H](n4cnc5c(N)ncnc54)[C@H](O)[C@@H]3O)[C@@H](O)[C@H]2O)C=CC1
- H(+) [hydron]: CHEBI:15378; formula H, charge 1; SMILES [H+]
Reaction SMILES (left to right): O=N[O-].NC(=O)C1=CC=C[N+]([C@@H]2O[C@H](COP(=O)([O-])OP(=O)([O-])OC[C@H]3O[C@@H](N4C=NC5=C4N=CN=C5N)[C@H](O)[C@@H]3O)[C@@H](O)[C@H]2O)=C1.[H]O[H]>>O=[N+]([O-])[O-].NC(=O)C1=CN([C@@H]2O[C@H](COP(=O)([O-])OP(=O)([O-])OC[C@H]3O[C@@H](N4C=NC5=C4N=CN=C5N)[C@H](O)[C@@H]3O)[C@@H](O)[C@H]2O)C=CC1.[H+]
Status: approved, chemically balanced.
Gene Ontology function: GO:0009703 nitrate reductase (NADH) activity
Cross-references: MetaCyc NITRATE-REDUCTASE-NADH-RXN; KEGG R00794
Specific form of: nitrite + A + H2O = nitrate + AH2 (RHEA:21068)

Enzymes curated in Swiss-Prot (28 proteins, 19 organisms):
- Ulva prolifera (Green seaweed) (Enteromorpha prolifera): Nitrate reductase [NADH] (A0A286R227; experimental; PMID:29371148)
- Zea mays (Maize): NNR1, Nitrate reductase [NADH] 1 (P17571; experimental; PMID:2189408, PMID:8188655); NAR, Nitrate reductase [NAD(P)H] (P39871); Nitrate reductase [NADH] 3 (P49102)
- Arabidopsis thaliana (Mouse-ear cress): NIA2, Nitrate reductase [NADH] 2 (P11035); NIA1, Nitrate reductase [NADH] 1 (P11832)
- Betula pendula (European white birch) (Betula verrucosa): NIA1, Nitrate reductase [NAD(P)H] (P27783)
- Brassica napus (Rape): NIA1, Nitrate reductase [NADH] 1 (P39867); NIA2, Nitrate reductase [NADH] 2 (P39868)
- Chlorella vulgaris (Green alga): Nitrate reductase [NADH] (Q01170)
- Cichorium intybus (Chicory): NIA, Nitrate reductase [NADH] (P43101)
- Cucurbita maxima (Pumpkin) (Winter squash): Nitrate reductase [NADH] (P17569)
- Glycine max (Soybean) (Glycine hispida): INR2, Inducible nitrate reductase [NADH] 2 (P39870); INR1, Inducible nitrate reductase [NADH] 1 (P54233)
- Hordeum vulgare (Barley): Nitrate reductase [NADH] (P27967); NAR-7, Nitrate reductase [NAD(P)H] (P27968); Nitrate reductase [NADH] (P27969)
- Lotus japonicus (Lotus corniculatus var. japonicus): NIA, Nitrate reductase [NADH] (P39869)
- Lotus tetragonolobus (Winged pea) (Tetragonolobus purpureus): NIA, Nitrate reductase [NADH] (P39882)
- Nicotiana tabacum (Common tobacco): NIA2, Nitrate reductase [NADH] 2 (P08509); NIA1, Nitrate reductase [NADH] 1 (P11605)
- Oryza sativa subsp. japonica (Rice): NIA1, Nitrate reductase [NADH] 1 (P16081)
- Petunia hybrida (Petunia): NIA, Nitrate reductase [NADH] (P36859)
- Phaseolus vulgaris (Kidney bean) (French bean): NIA1, Nitrate reductase [NADH] 1 (P39865); NIA2, Nitrate reductase [NADH] 2 (P39866)
- Solanum lycopersicum (Tomato) (Lycopersicon esculentum): NIA, Nitrate reductase [NADH] (P17570)
- Spinacia oleracea (Spinach): NIA, Nitrate reductase [NADH] (P23312)
- Volvox carteri (Green alga): NITA, Nitrate reductase [NADH] (P36841)

Literature: PMID:6273405, PMID:8534676, PMID:16660347, PMID:11356830, PMID:11289301, PMID:9501142
